Kinetic measurements of one enzymatic reaction
Rattus norvegicus: 5'-nucleotidase (EC 3.1.3.5). Source: Pyrimidine reducing enzymes of rat liver (PMID 1260500).
  forward direction; tissue liver; specific enz. activity 6.528e-07 mol s^-1 g^-1

Reaction: H2O + 5'-Ribonucleotide <-> Phosphate + Nucleoside (SABIO-RK)